EF0117 - Enterococcaceae
Enterococcaceae, RegPrecise 3

Regulator family: GntR/MocR
Regulator type: Transcription factor
Genomes: Enterococcus faecalis V583 (3 genes); Enterococcus faecium DO (4 genes)
Most common sites: AAATTGTAT-(3)-ATACAATTT, AAATTGTAT-(3)-ATACAATTA, TAATTGTAT-(3)-ATACAATTT

Regulated gene orthologs, most conserved first:
- EF0118 (Ornithine cyclodeaminase (EC 4.3.1.12)): 2 of 2 genomes (EF0118, EfaeDRAFT_1923)
- phzF (Phenazine biosynthesis protein PhzF): 2 of 2 genomes (EF0119, EfaeDRAFT_1922)
- EF0117 (Transcriptional regulator, GntR family domain / Aspartate aminotransferase (EC 2.6.1.1)): 2 of 2 genomes (EF0117, EfaeDRAFT_1924)
